# CALM2
Organism: Homo sapiens
Protein name: Calmodulin-2

Receptors in cell-cell communication lists:
- MYLK (Myosin light chain kinase, smooth muscle): listed by CellTalkDB, Guide to Pharmacology (via LIANA), LRdb, NicheNet v1, NicheNet v2, OmniPath ligrecextra, iTALK; stimulation; PMID 1737757, 1519061, 156362, 7947686, 6934518, 6893940
- MYLK2 (Myosin light chain kinase 2, skeletal/cardiac muscle): listed by CellTalkDB, Guide to Pharmacology (via LIANA), LRdb, NicheNet v1, NicheNet v2, OmniPath ligrecextra, iTALK; stimulation; PMID 28461506, 156362
- PDE1A (Dual specificity calcium/calmodulin-dependent 3',5'-cyclic nucleotide phosphodiesterase 1A): listed by CellTalkDB, Guide to Pharmacology (via LIANA), LRdb, NicheNet v1, NicheNet v2, OmniPath ligrecextra, iTALK; stimulation; PMID 32196115, 3021730
- PDE1B (Dual specificity calcium/calmodulin-dependent 3',5'-cyclic nucleotide phosphodiesterase 1B): listed by CellTalkDB, Guide to Pharmacology (via LIANA), LRdb, NicheNet v1, NicheNet v2, OmniPath ligrecextra, iTALK; stimulation; PMID 32196115, 3021730
- PDE1C (Dual specificity calcium/calmodulin-dependent 3',5'-cyclic nucleotide phosphodiesterase 1C): listed by CellTalkDB, Guide to Pharmacology (via LIANA), LRdb, NicheNet v1, NicheNet v2, OmniPath ligrecextra, iTALK; stimulation; PMID 32196115, 15082510
- ADCY8 (Adenylate cyclase type 8): listed by CellTalkDB, LRdb, OmniPath ligrecextra, iTALK; stimulation; PMID 24071896
- AQP6 (Aquaporin-6): listed by CellTalkDB, LRdb, OmniPath ligrecextra, iTALK; PMID 32196115
- CACNA1C (Voltage-dependent L-type calcium channel subunit alpha-1C): listed by CellTalkDB, LRdb, OmniPath ligrecextra, iTALK; PMID 24862738, 16338416, 15140941, 16299511, 19279214, 20953164
- EGFR (Epidermal growth factor receptor): listed by CellTalkDB, LRdb, OmniPath ligrecextra, iTALK; PMID 21115073, 20029029, 24658140, 14960328, 25402006, 23220022, 12153558, 16799092
- GP6 (Platelet glycoprotein VI): listed by CellTalkDB, LRdb, OmniPath ligrecextra, iTALK; PMID 32196115
- GRM5 (Metabotropic glutamate receptor 5): listed by CellTalkDB, LRdb, OmniPath ligrecextra, iTALK; PMID 9242710, 11953448
- GRM7 (Metabotropic glutamate receptor 7): listed by CellTalkDB, LRdb, OmniPath ligrecextra, iTALK; inhibition; PMID 20363328, 12021391, 11953448, 10488094
- INSR (Insulin receptor): listed by CellTalkDB, LRdb, OmniPath ligrecextra, iTALK; PMID 32196115, 12153558
- KCNQ1 (Potassium voltage-gated channel subfamily KQT member 1): listed by CellTalkDB, LRdb, OmniPath ligrecextra, iTALK; PMID 28575668, 25441029
- KCNQ3 (Potassium voltage-gated channel subfamily KQT member 3): listed by CellTalkDB, LRdb, OmniPath ligrecextra, iTALK; PMID 12032157
- KCNQ5 (Potassium voltage-gated channel subfamily KQT member 5): listed by CellTalkDB, LRdb, OmniPath ligrecextra, iTALK; PMID 12032157
- SCN10A (Sodium channel protein type 10 subunit alpha): listed by CellTalkDB, LRdb, OmniPath ligrecextra, iTALK; PMID 32196115
- SCN4A (Sodium channel protein type 4 subunit alpha): listed by CellTalkDB, LRdb, OmniPath ligrecextra, iTALK; PMID 18270170
- SELL (L-selectin): listed by CellTalkDB, LRdb, OmniPath ligrecextra, iTALK; PMID 32196115
- TRPC5 (Short transient receptor potential channel 5): listed by CellTalkDB, LRdb, OmniPath ligrecextra, iTALK; PMID 15987684
- ABCA1 (Phospholipid-transporting ATPase ABCA1): listed by LRdb, OmniPath ligrecextra, iTALK
- PLPP6 (Polyisoprenoid diphosphate/phosphate phosphohydrolase PLPP6): listed by CellTalkDB, LRdb, OmniPath ligrecextra; PMID 32196115
- CNGA2 (Cyclic nucleotide-gated channel alpha-2): listed by NicheNet v1, NicheNet v2
- KCNH1 (Voltage-gated delayed rectifier potassium channel KCNH1): listed by NicheNet v1, NicheNet v2
- AQP1 (Aquaporin-1): listed by CellTalkDB; PMID 27643892
- PPAPDC2: listed by iTALK